Equation: a 1,2-diacyl-sn-glycero-3-phospho-(1D-myo-inositol 4-phosphate) + ATP = a 1,2-diacyl-sn-glycero-3-phospho-(1D-myo-inositol-4,5-bisphosphate) + ADP + H(+)
Left side:
- a 1,2-diacyl-sn-glycero-3-phospho-(1D-myo-inositol 4-phosphate) [1-phosphatidyl-1D-myo-inositol 4-phosphate(3−)]: CHEBI:58178; formula C11H15O16P2R2, charge -3; SMILES *C(=O)OC[C@H](COP(=O)([O-])O[C@H]1[C@H](O)[C@@H](O)[C@H](OP(=O)([O-])[O-])[C@@H](O)[C@H]1O)OC(*)=O
- ATP [ATP(4−)]: CHEBI:30616; formula C10H12N5O13P3, charge -4; SMILES Nc1ncnc2c1ncn2[C@@H]1O[C@H](COP(=O)([O-])OP(=O)([O-])OP(=O)([O-])[O-])[C@@H](O)[C@H]1O
Right side:
- a 1,2-diacyl-sn-glycero-3-phospho-(1D-myo-inositol-4,5-bisphosphate) [1-phosphatidyl-1D-myo-inositol 4,5-bisphosphate(5−)]: CHEBI:58456; formula C11H14O19P3R2, charge -5; SMILES *C(=O)OC[C@H](COP(=O)([O-])O[C@@H]1[C@H](O)[C@H](O)[C@@H](OP(=O)([O-])[O-])[C@H](OP(=O)([O-])[O-])[C@H]1O)OC(*)=O
- ADP [ADP(3−)]: CHEBI:456216; formula C10H12N5O10P2, charge -3; SMILES Nc1ncnc2c1ncn2[C@@H]1O[C@H](COP(=O)([O-])OP(=O)([O-])[O-])[C@@H](O)[C@H]1O
- H(+) [hydron]: CHEBI:15378; formula H, charge 1; SMILES [H+]
Reaction SMILES (left to right): *C(=O)OC[C@]([H])(COP(=O)([O-])O[C@H]1[C@H](O)[C@@H](O)[C@H](OP(=O)([O-])[O-])[C@@H](O)[C@H]1O)OC(*)=O.NC1=NC=NC2=C1N=CN2[C@@H]1O[C@H](COP(=O)([O-])OP(=O)([O-])OP(=O)([O-])[O-])[C@@H](O)[C@H]1O>>*C(=O)OC[C@]([H])(COP(=O)([O-])O[C@@H]1[C@H](O)[C@H](O)[C@@H](OP(=O)([O-])[O-])[C@H](OP(=O)([O-])[O-])[C@H]1O)OC(*)=O.NC1=NC=NC2=C1N=CN2[C@@H]1O[C@H](COP(=O)([O-])OP(=O)([O-])[O-])[C@@H](O)[C@H]1O.[H+]
Status: approved, chemically balanced.
General form of 3 reaction(s):
- 1-octadecanoyl-2-(5Z,8Z,11Z,14Z)-eicosatetraenoyl-sn-glycero-3-phospho-1D-myo-inositol 4-phosphate + ATP = 1-octadecanoyl-2-(5Z,8Z,11Z,14Z)-eicosatetraenoyl-sn-glycero-3-phospho-1D-myo-inositol 4,5-bisphosphate + ADP + H(+) (RHEA:40363)
- 1-octadecanoyl-2-(9Z)-octadecenoyl-sn-glycero-3-phospho-1D-myo-inositol 4-phosphate + ATP = 1-octadecanoyl-2-(9Z)-octadecenoyl-sn-glycero-3-phospho-1D-myo-inositol 4,5-bisphosphate + ADP + H(+) (RHEA:40367)
- 1,2-dihexadecanoyl-sn-glycero-3-phospho-(1D-myo-inositol-4-phosphate) + ATP = 1,2-dihexadecanoyl-sn-glycero-3-phospho-(1D-myo-inositol-4,5-bisphosphate) + ADP + H(+) (RHEA:65356)

Enzymes curated in Swiss-Prot (26 proteins, 10 organisms):
- Drosophila melanogaster (Fruit fly): sktl (Q9W2R3; experimental; PMID:18948416, PMID:24768049)
- Homo sapiens (Human): PIP5K1B (O14986; physiological direction left-to-right; by similarity); PIP5K1C (O60331; physiological direction left-to-right; experimental; PMID:12422219, PMID:22942276); PIP5K1A (Q99755; physiological direction left-to-right; experimental; PMID:21477596, PMID:22942276, PMID:31091439, PMID:8955136)
- Mus musculus (Mouse): Pip5k1c (O70161; physiological direction left-to-right; experimental; PMID:14741049, PMID:20622009, PMID:22942276, PMID:9535851, PMID:15489334); Pip5k1b (P70181; physiological direction left-to-right; experimental; PMID:22942276, PMID:8798574, PMID:9367159, PMID:9535851); Pip5k1a (P70182; physiological direction left-to-right; experimental; PMID:8798574, PMID:9535851)
- Plasmodium falciparum (isolate 3D7): PIP5K (Q8I239; experimental; PMID:19171150)
- Saccharomyces cerevisiae (strain ATCC 204508 / S288c) (Baker's yeast): MSS4 (P38994; experimental; PMID:9624178, PMID:22562153)
- Arabidopsis thaliana (Mouse-ear cress): PIP5K3 (O48709; by similarity); PIP5K1 (Q56YP2); PIP5K2 (Q8L796; physiological direction left-to-right; curator inference; PMID:19903693); PIP5K9 (Q8L850); PIP5K8 (Q8RY89); PIP5K10 (Q9LMN1); PIP5K11 (Q9M149); PIP5K4 (Q9M1K2); PIP5K6 (Q9SFB8); PIP5K5 (Q9SLG9); PIP5K7 (Q9SUI2)
- Gallus gallus (Chicken): PIP5K1B (Q5ZJ58; physiological direction left-to-right; by similarity)
- Oryza sativa subsp. japonica (Rice): PIPK1 (Q6EX42)
- Rattus norvegicus (Rat): Pip5k1a (D3ZSI8; physiological direction left-to-right; by similarity); Pip5k1b (Q5CZZ9; physiological direction left-to-right; by similarity); Pip5k1c (Q5I6B8; physiological direction left-to-right; by similarity)
- Schizosaccharomyces pombe (strain 972 / ATCC 24843) (Fission yeast): its3 (O13853; curator inference; PMID:10950958)

Literature: PMID:15464023, PMID:21477596, PMID:9367159

Enzyme classification: EC 2.7.1.68, 1-phosphatidylinositol-4-phosphate 5-kinase
Gene Ontology function: GO:0016308 1-phosphatidylinositol-4-phosphate 5-kinase activity
Cross-references: Reactome R-HSA-1676082.3; Reactome R-HSA-3772436.2; Reactome R-HSA-8868066.3; MetaCyc 2.7.1.68-RXN; KEGG R03469
Rhea entry RHEA:14425.
